Defa-rs4 (MGI:MGI:102512)
Organism: Mus musculus
Type: Gene Ontology causal activity model

Annotated activities:
- Defa-rs4 has identical protein binding; input Defa-rs4; occurs in intestine; occurs in paneth cell [physical interaction: PMID 15235601]
- Defa-rs4 has lipopolysaccharide binding [direct assay: PMID 15235601]
- Defa-rs4 acts causally upstream of or within defense response to Gram-negative bacterium [direct assay: PMID 15235601]
- Defa-rs4 acts causally upstream of or within defense response to Gram-positive bacterium [direct assay: PMID 15235601]
- Defa-rs4 acts causally upstream of or within response to lipopolysaccharide [direct assay: PMID 15235601]
- Defa-rs4 has protein binding; input Defa31; occurs in intestine; occurs in paneth cell [physical interaction: PMID 15235601]